One subsystem of iEC1349_Crooks, a genome-scale metabolic model of Escherichia coli ATCC 8739: 1 reaction.
The model file names no subsystems; reactions are grouped by the subsystem or pathway that their identifiers have in BiGG, VMH, KEGG or MetaCyc, so a group may be only a fragment of its pathway.

reaction | equation | compartment | EC | gene rule | PMID
Uricase | 2 H2O + O2 + Urate -> Allantoin + CO2 + Hydrogen peroxide | cytosol | 1.7.3.3 | - | -

Subsystem: Nucleotides and nucleic acids